caffeine degradation I (main, plants)

Source: MetaCyc pathway diagram

Processes:
1. caffeine + a demethylated methyl donor => theophylline + a methylated methyl donor
2. theophylline + a demethylated methyl donor => a methylated methyl donor + 3-methylxanthine
3. 3-methylxanthine + a demethylated methyl donor => a methylated methyl donor + xanthine

Identifier: PWY-6552
